MNXR196206: reaction in the MetaNetX namespace

Reaction: Demethoxycurcumin = (1E,4Z,6E)-5-hydroxy-1,7-bis(4-hydroxyphenyl)hepta-1,4,6-trien-3-one
Not balanced or not checked.
Compounds:
- Demethoxycurcumin (MNXM1371660; keggC:C17742), C20H18O5, charge 0, SMILES COC1=C(O)C=CC(/C=C/C(O)=C/C(=O)/C=C/C2=CC=C(O)C=C2)=C1
- (1E,4Z,6E)-5-hydroxy-1,7-bis(4-hydroxyphenyl)hepta-1,4,6-trien-3-one (MNXM1371964; chebi:228676), C19H16O4, charge 0, SMILES O=C(/C=C(O)/C=C/C1=CC=C(O)C=C1)/C=C/C1=CC=C(O)C=C1

The same reaction in each source database:
- KEGG R08811: Bisdemethoxycurcumin <=> Demethoxycurcumin
